ZNF239: innate immunity interactions
Curated in InnateDB. Organism: Homo sapiens.

Phosphorylation of ZNF239 by MAPK10 (phosphorylation reaction; MAPK10 as enzyme, ZNF239 as enzyme target). in-gel kinase assay, PMID 19490114
Phosphorylation of ZNF239 by AURKA (phosphorylation reaction; AURKA as enzyme, ZNF239 as enzyme target). in-gel kinase assay, PMID 19490114
RBP3 interacts with ZNF239 (physical association; RBP3 dna). electrophoretic mobility supershift assay, epithelial cell, cervical cancer cell line, PMID 19490114
SPAG9 interacts with ZNF239 (physical association). affinity chromatography technology, epithelial cell, cervical cancer cell line, PMID 19490114; two hybrid, PMID 19490114
ZNF239 interacts with Mapk8ip3 (physical association). anti tag coimmunoprecipitation, epithelial cell, embryonic kidney cell line, PMID 19490114